Pathway: glycolysis
Organism: Cronobacter sakazakii (strain ATCC BAA-894) (Enterobacter sakazakii)

Class: Carbohydrate degradation

Sub-pathway: D-glyceraldehyde 3-phosphate and glycerone phosphate from D-glucose
Step 2 of 4: Glucose-6-phosphate isomerase, gene pgi (ESA_00069), UniProt A7MPC2, EC 5.3.1.9
  alpha-D-glucose 6-phosphate = beta-D-fructose 6-phosphate [RHEA:11816]
  Location: Cytoplasm
  Function: Catalyzes the reversible isomerization of glucose-6-phosphate to fructose-6-phosphate.
  Evidence for the pathway: by sequence model
Step 3 of 4: ATP-dependent 6-phosphofructokinase, gene pfkA (ESA_04127), UniProt A7MQ83, EC 2.7.1.11
  beta-D-fructose 6-phosphate + ATP = beta-D-fructose 1,6-bisphosphate + ADP + H(+) [RHEA:16109]
  Cofactors: Mg(2+)
  Regulation: Allosterically activated by ADP and other diphosphonucleosides, and allosterically inhibited by phosphoenolpyruvate.
  Location: Cytoplasm
  Evidence for the pathway: by sequence model

Sub-pathway: pyruvate from D-glyceraldehyde 3-phosphate
Step 2 of 5: Phosphoglycerate kinase, gene pgk (ESA_00409), UniProt A7MJQ4, EC 2.7.2.3
  (2R)-3-phosphoglycerate + ATP = (2R)-3-phospho-glyceroyl phosphate + ADP [RHEA:14801]
  Location: Cytoplasm
  Evidence for the pathway: by sequence model
Step 3 of 5: 2,3-bisphosphoglycerate-dependent phosphoglycerate mutase, gene gpmA (ESA_02590), UniProt A7MIX7, EC 5.4.2.11
  (2R)-2-phosphoglycerate = (2R)-3-phosphoglycerate [RHEA:15901]
  Evidence for the pathway: by sequence model
Step 3 of 5: Probable phosphoglycerate mutase GpmB, gene gpmB (ESA_03343), UniProt A7MIJ0, EC 5.4.2.-
  (2R)-2-phosphoglycerate = (2R)-3-phosphoglycerate [RHEA:15901]
  Evidence for the pathway: by sequence model
Step 3 of 5: 2,3-bisphosphoglycerate-independent phosphoglycerate mutase, gene gpmI (ESA_04115), UniProt A7MID1, EC 5.4.2.12
  (2R)-2-phosphoglycerate = (2R)-3-phosphoglycerate [RHEA:15901]
  Cofactors: Mn(2+)
  Evidence for the pathway: by sequence model
Step 4 of 5: Enolase, gene eno (ESA_00523), UniProt A7MQZ0, EC 4.2.1.11
  (2R)-2-phosphoglycerate = phosphoenolpyruvate + H2O [RHEA:10164]
  Cofactors: Mg(2+)
  Location: Cytoplasm. Secreted. Cell surface
  Evidence for the pathway: by sequence model
